MIR328 (microRNA 328)
Signalling relations curated in SPIKE. Organism: Homo sapiens.

- Downstream: MIR328 inhibits (-) ABCG2. Luciferase activity assay [Pan 2009, PMID 19270061]
- Downstream: MIR328 inhibits (-) CD44. Luciferase activity assay [Wang 2008, PMID 18560585]